Pathway figure: The VEGF promoter PQS and scheme of G oxidation to OG, as well as (B) the proposed APE1-dependent pathway for transcriptional modulation
Paper: Location dependence of the transcriptional response of a potential G-quadruplex in gene promoters under oxidative stress. Aaron M Fleming, et al. Nucleic Acids Res. 2019 Jun 4;47(10):5049-5060. PMC6547423, F1

Caption: (A) The VEGF promoter PQS and scheme of G oxidation to OG, as well as (B) the proposed APE1-dependent pathway for transcriptional modulation. The previous studies from our laboratory placed the G-rich sequence between –16 to –64 relative to the transcription start site of the SV40 promoter in the coding strand, and controls conducted with a G4-negative sequence support the non-canonical structure participates in gene modulation (,); however, the currently available data cannot speak to the role of the i-motif fold in the process.
